Acetylcholine
Organism: Mus musculus

Receptors in cell-cell communication lists:
1. Ache (Acetylcholinesterase): listed by MEBOCOST; metabolite enzyme
2. Chrm1 (Muscarinic acetylcholine receptor M1): listed by MEBOCOST; metabolite receptor; PMID 30157420
3. Chrm2 (Muscarinic acetylcholine receptor M2): listed by MEBOCOST; metabolite receptor; PMID 23743182
4. Chrm3 (Muscarinic acetylcholine receptor M3): listed by MEBOCOST; metabolite receptor; PMID 30157420
5. Chrm4 (Muscarinic acetylcholine receptor M4): listed by MEBOCOST; metabolite receptor
6. Chrm5 (Muscarinic acetylcholine receptor M5): listed by MEBOCOST; metabolite receptor
7. Chrna1 (Acetylcholine receptor subunit alpha): listed by MEBOCOST; metabolite receptor; PMID 28045942
8. Chrna10: listed by MEBOCOST; metabolite receptor
9. Chrna2 (Neuronal acetylcholine receptor subunit alpha-2): listed by MEBOCOST; metabolite receptor; PMID 29785025
10. Chrna3 (Neuronal acetylcholine receptor subunit alpha-3): listed by MEBOCOST; metabolite receptor
11. Chrna4 (Neuronal acetylcholine receptor subunit alpha-4): listed by MEBOCOST; metabolite receptor; PMID 15902904
12. Chrna5 (Neuronal acetylcholine receptor subunit alpha-5): listed by MEBOCOST; metabolite transporter
13. Chrna6 (Neuronal acetylcholine receptor subunit alpha-6): listed by MEBOCOST; metabolite receptor
14. Chrna7 (Neuronal acetylcholine receptor subunit alpha-7): listed by MEBOCOST; metabolite receptor; PMID 32321403
15. Chrna9: listed by MEBOCOST; metabolite receptor
16. Chrnb1 (Acetylcholine receptor subunit beta): listed by MEBOCOST; metabolite receptor
17. Chrnb2 (Neuronal acetylcholine receptor subunit beta-2): listed by MEBOCOST; metabolite receptor
18. Chrnb3 (Neuronal acetylcholine receptor subunit beta-3): listed by MEBOCOST; metabolite receptor
19. Chrnb4 (Neuronal acetylcholine receptor subunit beta-4): listed by MEBOCOST; metabolite receptor
20. Chrnd (Acetylcholine receptor subunit delta): listed by MEBOCOST; metabolite receptor
21. Chrne (Acetylcholine receptor subunit epsilon): listed by MEBOCOST; metabolite receptor
22. Chrng (Acetylcholine receptor subunit gamma): listed by MEBOCOST; metabolite receptor
23. Slc22a1 (Solute carrier family 22 member 1): listed by MEBOCOST; metabolite transporter